Automatic matches of the figure's words to Drosophila melanogaster gene names (unchecked): Tspo, sno, ca, numb
Automatic matches of the figure's words to Homo sapiens gene names (unchecked): PRKAR1A, TSPO, ACBD3, NUMB
Automatic matches of the figure's words to Mus musculus gene names (unchecked): Prkar1a, Tspo, Acbd3, sno, Numb

Caption: ACBD3-mediated signaling pathway and cellular regulation. Following release after Golgi fragmentation, ACBD3 interacts with several other signaling molecules. ACBD3 then regulates diverse cellular processes, including steroidogenesis, iron homeostasis, apoptosis, and neurogenesis. ACBD3 serves as an intermediate, and may be involved in the signaling protein complex related to steroidogenesis and NMDA receptor-mediated iron homeostasis. ACBD3 holds a Golgi 160 fragment and numb protein within the cytoplasm. ACBD3 then regulates cell apoptosis and neurogenesis. Mt, mitochondria; TSPO, translocator protein, 18 kDa; PRKAT1A, protein kinase, cAMP-dependent, regulatory, type I, alpha (tissue specific extinguisher 1); cAMP, cyclic adenosine monophosphate; DMT1, divalent metal transporter 1; Dexras1, a 30 kDa brain-enriched member of the Ras family of small monomeric G proteins; SNO, S-nitrosothiol; Golgin-160 fragment, caspase cleavaged fragment of the golgin family of Golgi-localized proteins; Numb, numb homolog (Drosophila).
Paper: Acyl-coenzyme A binding domain containing 3 (ACBD3; PAP7; GCP60): an emerging signaling molecule. Jinjiang Fan, et al. Prog Lipid Res. ;49(3):218-234. PMC2873055, F9
Pathway figure: ACBD3-mediated signaling pathway and cellular regulation
